Improvement of obesity-associated disorders by a small-molecule drug targeting mitochondria of adipose tissue macrophages
Improvement of obesity-associated disorders by a small-molecule drug targeting mitochondria of adipose tissue macrophages. Yawei Wang, et al. Nat Commun. 2021;12:102. PMC7782823, F9

IR-61 selectively targets ATMs via the endocytosis pathway and preferentially accumulates in the mitochondria. IR-61 induces transiently increased mitochondrial ROS and promotes phosphorylation of Akt and Acly, which further potentiates mitochondrial oxidative phosphorylation by increasing the content and activity of the mitochondrial complexes to inhibit pro-inflammatory macrophage (M1) activation, and improve obesity and associated disorders, such as insulin resistance and hepatic steatosis.

Candidate Homo sapiens genes, from OCR of the figure and alias matching: ACLY, AKT2, AKT3, AKT1
